EC 2.3.1.147: glycerophospholipid arachidonoyl-transferase (CoA-independent) (BRENDA)
Reaction: 1-organyl-2-arachidonoyl-sn-glycero-3-phosphocholine + 1-organyl-2-lyso-sn-glycero-3-phosphoethanolamine = 1-organyl-2-arachidonoyl-sn-glycero-3-phosphoethanolamine + 1-organyl-2-lyso-sn-glycero-3-phosphocholine
Class: Transferases > Acyltransferases > Transferring groups other than aminoacyl groups
Synonyms: Acyltransferase, 1-alkylglycerophosphocholine, CoA-independent transacylase, Coenzyme A-independent transacylase, CoA-IT, CoAIT

Protein in Homo sapiens: studied in [Winkler 1996a, Winkler 1996b, Yamashita 1997, Winkler 1998, Winkler 1995, Chilton 1995, Toyoshima 1994, Winkler 1991, Neville 2005, Trimboli 1999, Monjazeb 2005, Astudillo 2011]; individuals with and without asthma [Seeds 2009]
Reaction and mechanism in Homo sapiens: 1-organyl-2-arachidonoyl-sn-glycero-3-phosphocholine + 1-organyl-2-lyso-sn-glycero-3-phosphoethanolamine = 1-organyl-2-arachidonoyl-sn-glycero-3-phosphoethanolamine + 1-organyl-2-lyso-sn-glycero-3-phosphocholine (formation of an acyl-enzyme intermediate) [Winkler 1998]
Natural substrates and products in Homo sapiens: EC 2.3.1.147 and 14000 MW phospholipase A act in a cooperative fashion in the production of platelet-activating factor in inflammatory cells [Winkler 1996a]; inhibition of the enzyme can be linked to blockade of proliferation and the induction of apoptosis in HL-60 cells [Winkler 1996b]; the enzyme is important for the production of inflammatory lipid mediators in stimulated cells [Winkler 1998]; the enzyme is the key mediator of arachidonate remodeling [Winkler 1998]; blockade of the enzyme, which leads to inhibition of arachidonate remodelling between phospholipids, results in the attenuation of platelet-activating factor production, arachidonic acid release and the formation of eicosanoid products [Winkler 1995]; the enzyme mediates the movement of arachidonate into the large pool of 1-ether-linked phospholipids in human neutrophils [Chilton 1995]; the enzyme is involved in the control of intracellular arachidonic acid levels, enzyme inhibition in cancer cell has an anti-carcinogenic effect and induces accumulation of unesterified arachidonic acid, overview [Monjazeb 2005]
Substrates and products in Homo sapiens: selectively transfers arachidonate and other long-chain unsaturated fatty acyl groups. Strong preference for phosphocholine-containing glycerophospholipids and phosphoethanolamine-containing glycerophospholipids [Winkler 1996a]; 1-Alkenyl-2-lysoglycerophospholipid + 1-acyl-2-arachidonoyl-glycerophosphocholine -> 1-Alkenyl-2-arachidonyl-glycerophospholipid + 1-acyl-2-lyso-glycerophosphocholine [Toyoshima 1994]; 1-Alkenyl-2-lysoglycerophospholipid + 1-alkyl-2-arachidonoyl-glycerophosphocholine -> 1-Alkenyl-2-arachidonoylglycerophospholipid + 1-alkyl-2-lyso-glycerophosphocholine [Toyoshima 1994]; 1-Alkyl-2-lysoglycerophospholipid + 1-acyl-2-arachidonoyl-glycerophosphocholine -> ? [Toyoshima 1994]; 1-Alkyl-2-lysoglycerophospholipid + 1-alkyl-2-arachidonoyl-glycerophosphocholine -> 1-Alkyl-2-arachidonoylglycerophospholipid + 1-alkyl-2-lyso-glycerophosphocholine [Toyoshima 1994]; marginal transacylation with 1-acyl-2-lysoglycerophospholipid [Toyoshima 1994]; 1-alkyl-2-lyso-glyceryl-3-phosphorylcholine + 1-acyl-2-arachidonoyl-glyceryl-3-phosphorylcholine -> 1-alkyl-2-arachidonoylglycerophosphocholine + 1-acyl-2-lyso-glycerophosphocholine [Winkler 1991]; 1-alkyl-2-lyso-glyceryl phosphorylcholine + oleoyl-CoA -> ? [Neville 2005]
Activators (+) in Homo sapiens: interferon gamma (i.e. IFN-gamma, human, recombinant, increases enzyme activity in microsomes by about 100%) [Neville 2005]; Tumor necrosis factor alpha (i.e. TNF-alpha, human, recombinant, 50% increase in enzyme activity within 30 min incubation of microsomes) [Neville 2005]
Inhibitors (-) in Homo sapiens: 1-[2-[3-(4-Chloro-3-trifluoromethylphenyl)ureido]-4-trifluoromethyl phenoxy]-4,5-dichlorobenzene sulfonic acid (i.e. SK&F 45905) [Winkler 1996a, Winkler 1996b, Winkler 1995, Chilton 1995]; Diethyl 7-(3,4,5-triphenyl-2-oxo-2,3-dihydro-imidazol-1-yl)heptane-phosphonate (i.e. SK&F 98625) [Winkler 1996a, Winkler 1996b, Winkler 1995, Chilton 1995]; 1-O-Octadecyl-2-O-methyl-sn-glycero-3-phosphocholine [Winkler 1996b]; Diethyl 7-(1,4,5-triphenyl imidazol-2-yloxy)heptane phosphonate (SK&F 98628) [Winkler 1996b]; (3S,4R)-[4-(Isobutenyloxy)-3-triphenylmethylamino]azetitin-2-one (i.e. SB 216754) [Winkler 1998]; 4-methoxybenzyl(3S,4R)-6-bromo-6-[(1-methyl-1,2,3-triazol-4-yl)-hydroxymethyl]penicillanate (i.e. SB 212047) [Winkler 1998]; diethyl dicarbonate [Winkler 1991]; N-tosyl-L-phenylalanine chloromethyl ketone [Winkler 1991]; Phenylmethyl-sulfonyl fluoride [Winkler 1991]; inhibition of the enzyme attenuates the proliferation of breast cancer cell lines, intracellular level and distribution of free or triglyceride arachidonic acid, or an oxidized metabolite thereof, and blockage of remodeling are responsible for the effect, overview [Trimboli 1999]; SB-98625 (i.e. SKF 98625 or diethyl-7-(3,4,5-triphenyl-2-oxo-2,3-dihydroimidazol-1-yl)hepatine phosphate, inhibitor blocks the replication of MDA-MB-231 cells in early to mid G1 phase, induces early rounding and occasional blebbing of the cells, but not late apoptosis, blistering, and lysis) [Trimboli 1999]; NS-398 (enzyme inhibition in cancer cell has an anti-carcinogenic effect and induces accumulation of unesterified arachidonic acid) [Monjazeb 2005]; PLT-98625 (enzyme inhibition in cancer cell has an anti-carcinogenic effect and induces accumulation of unesterified arachidonic acid) [Monjazeb 2005]; Triacsin C (enzyme inhibition in cancer cell has an anti-carcinogenic effect and induces accumulation of unesterified arachidonic acid) [Monjazeb 2005]; SKF 98625 (a reversible antagonist of CoA-IT, in vitro and in vivo inhibition, induces eosinophil apoptosis in vitro) [Seeds 2009]
IC50 in Homo sapiens: 0.005-0.01 mM for SKF 98625 (pH 7.4, 37°C, in cell-free assays) [Seeds 2009]; 0.015-0.025 mM for SKF 98625 (pH 7.4, 37°C, in whole cell assays) [Seeds 2009]
KM in Homo sapiens: 0.0004 mM for 1-Alkyl-2-lyso-glyceryl-3-phosphorylcholine [Winkler 1991]
Function in Homo sapiens: metabolism (the enzyme participates in the high affinity-low capacity pathway. Cells use this pathway to rapidly incorporate and remodel arachinonic acid through various glycerophospholipids. The predominant enzymes in this pathway include long chain fatty-acid ligase, lysophospholipid: acyl-CoA acyltransferase, and acyl-CoA independent transacylase, overview) [Seeds 2009]; physiological function (arachidonic acid-phospholipid remodeling orchestrated by CoA-IT and gIVaPLA2 may function to regulate eosinophil apoptosis, overview. Regulation of arachidonic acid and phospholipid remodeling enzymes provides a mechanism for regulating not only eicosanoid production, but also the increased life-span of eosinophils in allergic asthma, overview) [Seeds 2009]; physiological function (CoA-independent transacylase is a major regulator of arachidonic acid metabolism in human monocytes. Arachidonic acid incorporation into phospholipids is similar in both monocytes and U-937 cells, but a marked difference in the rate of remodeling is appreciated. U-937 cells remodel arachidonic acid at a much faster rate than human monocytes. This difference is not related to the differentiation state of the U-937 cells, but rather to the low levels of esterified arachidonate found in U-937 cells compared to human monocytes. Incubating the U-937 cells in arachidonic acid-rich media increases the cellular content of this fatty acid and leads to a substantial decrease of the rate of phospholipid arachidonic acid remodeling, which is due to reduced CoA-independent transacylase activity) [Astudillo 2011]
Localisation in Homo sapiens: microsome [Winkler 1991, Neville 2005]; cytosol [Seeds 2009]
Source tissue in Homo sapiens: monocyte [Winkler 1996a, Winkler 1998, Astudillo 2011]; monocyte (HL-60 monocytic leukemia cells) [Winkler 1996b]; Ehrlich ascites carcinoma cell [Yamashita 1997]; amnion (WISH cell) [Toyoshima 1994]; monocyte (U937 cell line) [Winkler 1991]; MM6 cell (i.e. mono-mac 6, monocytic cell line) [Neville 2005]; MCF-7 cell (estrogen receptor-positive breast cancer cell) [Trimboli 1999]; MDA-MB-231 cell (estrogen receptor-negative breast cancer cell) [Trimboli 1999]; HCT-116 cell [Monjazeb 2005]; HeLa cell [Monjazeb 2005]; HT-29 cell [Monjazeb 2005]; MDA-MB-231 cell [Monjazeb 2005]; MOLT-4 cell [Monjazeb 2005]; SK-MES-1 cell [Monjazeb 2005]; eosinophil [Seeds 2009]; U-937 cell [Astudillo 2011]
pH optimum in Homo sapiens: 6.5-9 [Winkler 1991]; 7.4 (assay at) [Neville 2005, Seeds 2009]
Temperature optimum in Homo sapiens: 37 °C (assay at) [Neville 2005, Seeds 2009]
Application in Homo sapiens: pharmacology (the enzyme may be a new therapeutic target to regulate inflammatory mediators) [Winkler 1995]; medicine (disruption of arachidonic acid remodeling in a manner that increases intracellular arachidonic acid level involving inhibition of the enzyme may represent a novel therapeutic strategy to reduce cancer cell proliferation) [Trimboli 1999]
Names used in Homo sapiens: CoAIT [Neville 2005]; Coenzyme A-independent transacylase [Neville 2005, Trimboli 1999, Monjazeb 2005]; CoA-IT [Trimboli 1999, Monjazeb 2005, Seeds 2009, Astudillo 2011]; CoA-independent transacylase [Seeds 2009]

Protein in Mammalia: studied in [Yamashita 1997]
Natural substrates and products in Mammalia: the enzyme is considered to play an important role in the reacylation of ether-containing phospholipids to provide polyunsaturated fatty acid containing ether phospholipids [Yamashita 1997]
Substrates and products in Mammalia: 1-Acyl-glycerophosphocholine + diacylcholine glycerolipid -> ? [Yamashita 1997]; 1-Acyl-glycerophosphoethanolamine -> ? (,transfer of 20:4 from diacylglycerophosphocholine) [Yamashita 1997]; 1-Alkenyl-glycerophosphoethanolamine + diacylglycerophosphocholine -> ? (transfer of 20:4 from diacylglycerophosphocholine) [Yamashita 1997]; 1-Alkyl-glycerophosphocholine + diacylcholine glycerolipid -> ? [Yamashita 1997]; 1-Alkyl-glycerophosphoethanolamine + diacylglycerophosphocholine -> ? (transfer of 20:4 from diacylglycerophosphocholine) [Yamashita 1997]; Alkenyl-glycerophosphocholine + diacylcholine glycerolipid -> ? [Yamashita 1997]; the acyl donor is a fatty acid esterified at sn-2 position of diacylphospholipids but not a free fatty acid or an acyl-CoA. Only C20 and C22 polyunsaturated fatty acids are transferred. Both n-6 and n-3 acids can be transferred [Yamashita 1997]
Source tissue in Mammalia: brain [Yamashita 1997]; heart [Yamashita 1997]; macrophage [Yamashita 1997]; neutrophil [Yamashita 1997]; platelet [Yamashita 1997]; testis [Yamashita 1997]

Protein in Oryctolagus cuniculus: studied in [Robinson 1985]
Natural substrates and products in Oryctolagus cuniculus: the reaction is extremely important in the remodeling of phospholipid molecular species and the mobilization of arachidonate into ether-linked lipids. The transfer of arachidonate to 1-alkyl-2-lyso-sn-glycero-3-phosphocholine is important in the final inactivation step for platelet activating factor (1-alkyl-2-acetyl-sn-glycero-3-phosphocholine), whereby 1-alkyl-2-arachidonoyl-sn-glycerol-3-phosphocholine, a stored precursor of both platelet activating factor and arachidonic acid metabolites is formed [Robinson 1985]
Substrates and products in Oryctolagus cuniculus: specific for arachidonate [Robinson 1985]
Source tissue in Oryctolagus cuniculus: alveolar macrophage [Robinson 1985]

Protein in Mus musculus: studied in [Svetlov 1997]
Natural substrates and products in Mus musculus: key enzyme responsible for the prolonged generation of lyso-platelet-activating factor that increases capability of CoA-independent transacylation followed by CoA-dependent acetylation of lyso-platelet-activating factor, can sustain the biosynthesis of platelet activating factor in lipopolysaccharide-stimulated IC-21 macrophages [Svetlov 1997]
Source tissue in Mus musculus: IC-21 cell [Svetlov 1997]

References:
[Winkler 1996a] Winkler, J.D.; Sung, C.M.; Marshall, L.A.; Chilton, F.H. Inhibitors of arachidonate metabolism and effects on PAF production (1996), Adv. Exp. Med. Biol., 416, 11-45.
[Winkler 1996b] Winkler, J.D.; Eris, T.; Sung, C.M.; Chabot-Fletcher, M.; Mayer, R.J.; Surette, M.E.; Chilton, F.H. Inhibitors of coenzyme A-independent transacylase induce apoptosis in human HL-60 cells (1996), J. Pharmacol. Exp. Ther., 279, 956-966.
[Yamashita 1997] Yamashita, A.; Sugiura, T.; Waku, K. Acyltransferases and transacylases involved in fatty acid remodeling of phospholipids and metabolism of bioactive lipids in mammalian cells (1997), J. Biochem., 122, 1-16.
[Winkler 1998] Winkler, J.D.; Sung, C.M.; Chabot-Flecher, M.; Griswold, D.E.; Marshall, L.A.; Chilton, F.H.; Bondinell, W.; Mayer, R.J. beta-Lactams SB 212047 and SB 216754 are irreversible, time-dependent inhibitors of coenzyme A-independent transacylase (1998), Mol. Pharmacol., 53, 322-329.
[Winkler 1995] Winkler, J.D.; Fonteh, A.N.; Sung, C.M.; Heravi, J.D.; Nixon, A.B.; Chabot-Fletcher, M.; Griswold, D.; Marshall, L.A.; Chilton, F.H. Effects of CoA-independent transacylase inhibitors on the production of lipid inflammatory mediators (1995), J. Pharmacol. Exp. Ther., 274, 1338-1347.
[Chilton 1995] Chilton, F.H.; Fonteh, A.N.; Sung, C.M.; Hickey, D.M.B.; Torphy, T.J.; Mayer, R.J.; Marshall, L.A.; Heravi, J.D.; Winkler, J.D. Inhibitors of CoA-independent transacylase block the movement of arachidonate into 1-ether-linked phospholipids of human neutrophils (1995), Biochemistry, 34, 5403-5410.
[Toyoshima 1994] Toyoshima, K.; Narahara, H.; Frenkel, R.A.; Johnston, J.M. Coenzyme A-independent transacylation in amnion-derived (WISH) cells (1994), Arch. Biochem. Biophys., 314, 224-228.
[Winkler 1991] Winkler, J.D.; Sung, C.M.; Bennett, C.F.; Chilton, F.H. Characterization of CoA-independent transacylase activity in U937 cells (1991), Biochim. Biophys. Acta, 1081, 339-346.
[Robinson 1985] Robinson, M.; Blank, M.L.; Snyder, F. Acylation of lysophospholipids by rabbit alveolar macrophages (1985), J. Biol. Chem., 260, 7889-7895.
[Svetlov 1997] Svetlov, S.I.; Liu, H.; Chao, W.; Olson, M.S. Regulation of platelet-activating factor (PAF) biosynthesis via coenzyme A-independent transacylase in the macrophage cell line IC-21 stimulated with lipopolysaccharide (1997), Biochim. Biophys. Acta, 1346, 120-130.
[Neville 2005] Neville, N.T.; Parton, J.; Harwood, J.L.; Jackson, S.K. The activities of monocyte lysophosphatidylcholine acyltransferase and coenzyme A-independent transacylase are changed by the inflammatory cytokines tumor necrosis factor alpha and interferon gamma (2005), Biochim. Biophys. Acta, 1733, 232-238.
[Trimboli 1999] Trimboli, A.J.; Waite, B.M.; Atsumi, G.I.; Fonteh, A.N.; Namen, A.M.; Clay, C.E.; Kute, T.E.; High, K.P.; Willingham, M.C.; Chilton, F.H. Influence of coenzyme A-independent transacylase and cyclooxygenase inhibitors on the proliferation of breast cancer cells (1999), Cancer Res., 59, 6171-6177.
[Monjazeb 2005] Monjazeb, A.M.; High, K.P.; Koumenis, C.; Chilton, F.H. Inhibitors of arachidonic acid metabolism act synergistically to signal apoptosis in neoplastic cells (2005), Prostaglandins Leukot. Essent. Fatty Acids, 73, 463-474.
[Seeds 2009] Seeds, M.C.; Peachman, K.K.; Bowton, D.L.; Sivertson, K.L.; Chilton, F.H. Regulation of arachidonate remodeling enzymes impacts eosinophil survival during allergic asthma (2009), Am. J. Respir. Cell Mol. Biol., 41, 358-366.
[Astudillo 2011] Astudillo, A.M.; Perez-Chacon, G.; Balgoma, D.; Gil-de-Gomez, L.; Ruiperez, V.; Guijas, C.; Balboa, M.A.; Balsinde, J. Influence of cellular arachidonic acid levels on phospholipid remodeling and CoA-independent transacylase activity in human monocytes and U937 cells (2011), Biochim. Biophys. Acta, 1811, 97-103.